MNXR164805: reaction in the MetaNetX namespace

Reaction: a D-alanyl-[D-alanyl carrier protein] (MNXM1562794) + de(cyclohexane-1-carbonyl-D-alanyl)-thiazinotrienomycin E (MNXM819366) = a holo [D-alanyl carrier protein] (MNXM163713) + de(cyclohexane-1-carbonyl)-thiazinotrienomycin E (MNXM819365)
Mass and charge balanced.
Compounds:
- a D-alanyl-[D-alanyl carrier protein] (MNXM1562794; metacycM:Charged-D-Ala-Carrier-Proteins), C17H31N4O9PS*2, charge 0, SMILES [*]N[C@@H](COP(=O)([O-])OCC(C)(C)[C@@H](O)C(=O)NCCC(=O)NCCSC(=O)[C@@H](C)[NH3+])C([*])=O
- de(cyclohexane-1-carbonyl-D-alanyl)-thiazinotrienomycin E (MNXM819366; metacycM:CPD-22116), C28H36N2O5S, charge 0, SMILES CO[C@H]1/C=C/C=C/C=C/C[C@H](O)[C@H](C)[C@@H](O)/C(C)=C\CCC2=C3SCC(=O)NC3=CC(=C2)NC(=O)C1
- a holo [D-alanyl carrier protein] (MNXM163713; metacycM:D-alanine-carrier-protein), C14H25N3O8PS*2, charge -1, SMILES [*]N[C@@H](COP(=O)([O-])OCC(C)(C)[C@@H](O)C(=O)NCCC(=O)NCCS)C([*])=O
- de(cyclohexane-1-carbonyl)-thiazinotrienomycin E (MNXM819365; metacycM:CPD-22115), C31H42N3O6S, charge 1, SMILES CO[C@H]1/C=C/C=C/C=C/C[C@H](OC(=O)[C@@H](C)[NH3+])[C@H](C)[C@@H](O)/C(C)=C\CCC2=C3SCC(=O)NC3=CC(=C2)NC(=O)C1
EC numbers: 2.3.2.v

The same reaction in each source database:
- MetaCyc RXN-20428: a D-alanyl-[D-alanyl carrier protein] + de(cyclohexane-1-carbonyl-D-alanyl)-thiazinotrienomycin E => de(cyclohexane-1-carbonyl)-thiazinotrienomycin E + a holo [D-alanyl carrier protein]
